Benzo(a)pyrene (part 2 of 18)
Mus musculus, Comparative Toxicogenomics Database, MeSH D001564

- Slamf9, Slc16a14, Slc25a48, Slc4a9, Slfn10, Slitrk6, Socs1, Sox7, Spink1, Sprr2a2, Sprr2d, Sprr2e, Sprr2f, Sprr2g, Sprr2h, Sprr2i, Sprr2k, Stat2, Stfa1, Stfa2, Stfa2l1, Stfa3, Susd4, Syt16, Tfap2c, Tff1, Tgtp2, Tmem181a, Tmprss11d, Tnfrsf18, Trp63, Trp73, Trpv6, Urah, Ush1g, Usp18, Xaf1, Zfp185, Zmynd15 (PMID 23735875)
- Acer2, Acvr1b, Adamts1, Adgrv1, Agbl2, Ap1s2, Apod, Armc3, Arsg, Asb11, Atp11c, Atp2b1, B4galnt4, B4galt1, Bcam, Cab39l, Calml4, Capn6, Ca14, Ccdc162, Ccdc170, Cd300lg, Cd55, Cfap126, Cfap43, Cfap73, Cgnl1, Ciart, Cish, Clcnka, Cldn1, Clic6, Cltrn, Cndp1, Col6a6, Col8a1, Col9a3, Crb2, Crhr2, Cyp26b1, Dct, Dmrt3, Dnah11, Dnah6, Dnah9, Drc7, Dynlrb2, Efhc1, Epha7, Epn3, F5, Sack1d, Fap, Fbn1, Fhad1, Flvcr2, Folr1, Frem1, Frrs1, Fzd4, Glb1l, Glis3, Gmnc, Gprc5c, Grin2a, Gstm2, Heg1, Hhatl, Hkdc1, Hpdl, Hunk, Igdcc3, Il17re, Il1r1, Inmt, Ins1, Ins2, Iqub, Kcne2, Kcnj13, Kif27, Kirrel2, Kl, Krt18, Krt8, Ky, Lama5, Lbp, Lct, Lmx1a, Loxl2, Lpin3, Mamdc2, Mapk4, Marveld2, Mc3r, Mettl18, Mfrp, Mia, Mlf1, Mpp7, mt-Nd6, Nek10, Nek11, Opalin, Otx2, Pdzd2, Pigz, Pip5k1a, Pla2g3, Pla2g4e, Pla2g5, Plcl1, Plekha2, Plekhf1, Plvap, Ppp1r36, Prima1, Prlr, Prr32, Ptprj, Rbm47, Rbp7, Rd3, Rilp, Rnf152, Ror1, Scara5, Scn4b, Sema3b, Serpinb1b, Sfrp5, Sgms2, Slc12a2, Slc16a12, Slc16a9, Slc17a8, Slc24a5, Slc2a12, Slc39a4, Slc4a5, Slc9a3, Slco1a5, Smim5, Spag16, Spag8, Spef2, Spint2, Spsb1, Srd5a1 (PMID 27195522)
- Srl, St6galnac2, Steap2, Stra6, Strip2, Syne3, Tc2n, Tcaf2, Tcn2, Tekt1, Tex22, Tjp3, Tmeff2, Tmem125, Tmem184a, Tmem237, Tmem72, Tmprss11a, Trpm3, Trpv4, Wdr72, Wdr86, Wfdc2, Wnt3 (PMID 27195522)
- Abce1, Abhd4, Acadsb, Afg3l2, Ankra2, Anp32b, Arfgap2, Arhgap45, Arl6ip5, Atl2, Atp6v1g1, B4galt6, Bcl2a1c, C4bp, Capn7, Ccser2, Cdc37l1, Cebpa, Cetn2, Chmp3, Chordc1, Chrna6, Clcn3, Clcn4, Clu, Col5a1, Cpox, Ctsj, Cul5, Dcxr, Ddit4l, Defa29, Dlg1, Dlx5, Dnal4, Dtnbp1, Dynlt3, Eif3j2, Eif3m, Eloc, Endod1, Fabp4, Fos, Ftl1, Ftl2-ps, Fundc1, Gclm, Gemin6, Ghrl, Gimap3, Gpx8, Gstm1, Gstt2, Gtf3a, H1f2, Haus7, Hccs, Hexa, Hk1, HLA-DPB1, Hmgb2, Hoxd12, Hspa1b, Hsph1, Ier3, Ifit3, Ikbip, Junb, Kcnk2, Kdm6a, Kif21a, Kif3c, Loxl1, Mesp2, Metap2, Mfsd2a, Mga, Mgst1, Mpp2, Mrps33, Naa30, Nasp, Ncbp2, Ncor2, Ndfip1, Ndufa6, Nek7, Net1, Nfe2l2, Nkiras2, Npr3, Nr1d2, Nr3c1, Nsmf, Olfm1, Paip2, Pals1, Pdgfrb, Pex11g, Phlda1, Pin4, Pinx1, Pja2, Plekha3, Pmm1, Ppp2r5d, Prdx1, Psap, Ptf1a, Rab27b, Rab3b, Ranbp2, Rb1cc1, Rbmx, Rfc5, Rpl19, Rpl23, Rpl27, Rps6, Saraf, Sco2, Scp2-ps2, Seh1l, Selenok, Serp1, Serpine1, Sertad1, Sgpp1, Shisa5, Slc1a1, Slc25a5, Snrpf, Snx6, Spop, Sqor, Sqstm1, Srp19, Stmn1, Suv39h1, Taldo1, Tcf3, Tgfb1, Tgfb3, Tm9sf3, Tmem184c, Tmem33, Tmx2, Tnfrsf10b, Tnfrsf22, Ttf1 (PMID 15034205)
- Tulp4, Txnrd1, Tyrp1, Uba52, Ube2a, Ube2b, Ube2v2, Ugt1a6a, Usp15, Utp3, Vamp4, Vmn2r89, Vnn1, Wbp4, Xrn1, Ykt6, Zdhhc20, Zeb1, Zbtb35, Zfp36, Zfp704 (PMID 15034205)
- Acrbp, Actl6a, Adam1b, Arl4a, Asf1b, Asz1, Atp7a, Bag1, Bin3, Bop1, Ccng2, Ccnk, Cd4, Cdc27, Cdc42, Cdc42ep4, Cdca5, Cetn1, Chrac1, Cit, Cks2, Clec7a, Cry1, Cul3, Cycs, Cyld, Dap, Dars1, Dazap1, Ddx23, Dhcr24, Ect2, Eif4b, Ep400, Exosc2, Faim, Fbh1, Fzr1, Got1, Gpsm2, Gpx4, Gspt1, H1f1, H2ac19, Hells, Hmgn1, Hnrnpf, Hnrnpm, Hsf2, Ing3, Kdm5b, Kif20a, Kpna2, Lsm7, Macf1, Mad2l2, Map3k6, Mea1, Mpg, Mphosph6, Mrpl43, Mrps12, Nek4, Nr0b1, Nuf2, Odf2, P2rx1, Pafah1b3, Pcbp2, Phf21a, Pin1, Polg, Prg3, Proc, Psip1, Pten, Purb, Qars1, Rad17, Raly, Rbm5, Rpl13a, Rpl15, Rpl26, Rpl5, Rpl7, Rps18, Rps3, Rps8, Rragc, Rrm1, Rybp, Setx, Sgo1, Slbp, Smarca2, Smarcb1, Smarcd2, Smc3, Smndc1, Snrpb2, Sra1, Srrm2, Ssrp1, Sycp3, Tacc3, Tax1bp1, Tcp1, Tdp1, Tnfrsf4, Tubd1, Txndc8, Uaca, Wbp11, Xrcc5, Yars1, Ybx2, Zan, Zdhhc16, Zw10 (PMID 20504355)
- Abcd2, Adam23, Arhgap11a, Arhgap22, Asic1, Aspm, Atad2, Atm, Atoh8, Bcl6, Bpgm, Brca1, Bub1b, Ccl2, Ccl8, Ccn1, Ccne1, Cd300lb, Cdc25c, Cdc6, Cdca2, Cdt1, Cenpe, Cenpf, Cenph, Cenpi, Cep55, Chi3l1, Chtf18, Clspn, Col18a1, Ctla2b, Cytip, Dab2, Dlgap5, Dtl, E2f7, Eme1, Epb41l3, Erap1, Esco2, Exo1, Foxm1, Galnt15, Gja1, Gsdmd, Htra1, Igfbp4, Il12rb1, Il1rl1, Kif22, Kif2c, Klf2, Klf5, Klf9, Knstrn, Kntc1, Lin9, Lrrc8d, Ly6a, Maob, Mastl, Mbnl3, Mcm10, Mcm3, Mcm5, Meig1, Mfap3l, Mgst2, Mki67, Ms4a4d, Msln, Nagk, Naip5, Ndc80, Neil3, Nek2, Ngf, Nudt13, Orc1, Osmr, Pals2, Pcdh19, Pdgfc, Pla2g7, Plk4, Pole, Psat1, Ptgs1, Ptprn, Pxylp1, Racgap1, Rad18, Rad51, Rad51ap1, Rad54l, Rgl1, Saa3, Sephs2, Serpina3n, Slc20a1, Slc39a13, Spag5, Steap1, Thy1, Timeless, Tlr1, Tnfrsf1b, Top2a, Trip13, Ube2t, Vav3, Wee1, Zbp1, Zwilch (PMID 20713471)
- Aard, Ace, Adamtsl2, Adgrl2, Adgrl3, Ankrd1, Apln, Apol10b, Apol11b, Asap2, Bdnf, C1qtnf5, Calcr, Ca4, Card6, Carhsp1, Chst12, Cidea, Clec1a, Col13a1, Col4a1, Col4a2, Ctla2a, Dbp, Dcun1d3, Ddah1, Dhh, Disp2, Dll4, Enc1, Eng, Epha4, Eva1a, F2, F3, Fbln5, Foxf1, Galnt1, Gas6, Gbp4, Gbp7, Gp9, H2bc1, H2bc14, H2bc26, Ism1, Itga1, Itga3, Itpripl1, Kank4, Kif1a, Kitl, Krt80, Lama3, Lamb3, Lamc2, Lmo2, Lrat, Lrtm2, Ly6c1, Map2, Mboat2, Mtmr10, Myct1, Ndnf, Nhlrc2, Nkd1, Notch4, Nr1d1, Nsg1, Pde9a, Pdgfb, Pdgfd, Pgpep1, Piezo1, Piezo2, Plcd4, Plce1, Plg, Ppbp, Ppm1f, Prss12, Ptprm, Pwwp4b, Reep1, Rflna, Rgs12, Rgs18, Rnf169, Sema6d, Shh, Slc12a4, Smurf2, Sparc, Tbkbp1, Tbxa2r, Tmem100, Tmod2, Tnfsf10, Trib2, Tsc22d1, Tspan4, Vnn3, Wnt7a (PMID 22610609)
- a, Ahr, Akr1b1, Aldh1a1, Aldh5a1, Aldh9a1, Arfgef1, Atp8b1, B2m, Bok, Cd209b, Clk1, Clock, Coq8a, Csl, Cyp2c40, Cyp2c66, Cyp3a11, Cyp3a13, Cyp3a25, Cyp3a41a, Cyp4f16, Cyp51, Dab1, Ddx39b, Ddx5, Fam107a, Ece1, Eif4e, Etfa, Fam135a, Fgf13, G0s2, Gdi2, Gstcd, Gsto1, Hdlbp, Hmgcs2, Hnrnpa2b1, Hnrnpk, Idh1, Igfbp2, Igk, Iglc2, Iglv3, Itpr1, Jchain, Kcnn3, Kdm7a, Klk1b3, Krt6b, Leap2, Maoa, Map3k7, Me1, Med1, Meis2, Nedd4, Nme7, Nr0b2, Nupr1, Or2d4, Pfkfb3, Polr2a, Ppia, Ppp1cb, Pramel4, Ptrh2, Ranbp3l, Rnf186, Rock2, Rpn2, Scfd1, Sec22a, Selenof, Sif1, Slc15a1, Slc40a1, Slpi, Spag9, Spon2, Tent5c, Tpi1, Tpk1, Ugt1a1, Ugt1a10, Ugt1a2, Ugt1a5, Ugt2a3, Uhmk1, Vmn1r84, Ywhaz (PMID 20127859)
- Acadm, Actr1a, Adrm1, Aftph, Aga, Arhgap20, Atp6v1d, C1galt1c1, Cdc42bpb, Cpb2, Crbn, Csde1, Ctsd, Cutc, Cyb5a, Cyb5d1, Dck, Dnase2a, Dync1h1, Eloa, Fam8a1, Fbxo32, Fbxo7, Fth1, Glrx5, Gmnn, Gpn3, Grina, H2-D1, Hgs, Inpp5k, Inppl1, Klb, Lefty1, Lypla2, Mettl21a, Micos10, Mpp1, Msrb2, Mterf2, Mybl1, Myo9b, Myom1, Napg, Nat2, Ncln, Nmt1, Nqo2, Nub1, Nudt11, Nup88, Oasl1, Opa1, Ormdl2, Pgrmc1, Phf1, Pip4p2, Pla2g6, Psma1, Psmc1, Psmc2, Psmd1, Psmd4, Psme4, Pttg1, Rnf135, Rpa2, Scaf11, Sgta, Slc25a45, Slc31a2, Slc35d2, Slc4a2, Slc66a1, Spr, Synj1, Tarbp2, Tbc1d23, Tdrkh, Tekt5, Tkt, Tmem9b, Tpr, Trappc1, Twsg1, Txn1, Unc50, Vcl, Vcp, Vps26c, Zfp750, Znrf2 (PMID 21715664)
- Acacb, Adamdec1, Adgrf5, Adipor2, Afap1l1, Ar, Birc5, Ccnb2, Cd300e, Cox6b2, Cyp2b9, Cyp2c38, Cyp2g1, Cyp3a44, Dchs1, Esam, Gemin5, Gimap6, Gpihbp1, Gpx7, Gria3, Gstm7, H2-Ab1, Icam2, Ighm, Il1b, Irf3, Kcnb1, Kcne3, Kdr, Lama4, Lrp2bp, Lss, Ltc4s, Marco, Mir34a, Mmrn2, Mob3b, Ms4a6b, Nfe2, Ngfr, Pcdh17, Pdzk1ip1, Pltp, Pnpla3, Postn, Prc1, Ptgds, Pth1r, Rapgef5, Rasip1, Rbp1, Rdh11, S100a9, Serpina3a, Sftpd, Slc15a2, Slc26a10, Smoc2, Syt1, Tff3, Tm7sf2, Tmem132e, Tmem43, Tmem88, Tnfrsf1a, Ushbp1, Zcchc7 (PMID 21964900)
- Acin1, Ajuba, Aldh3a1, Alg2, C1qtnf2, Caml, Clp1, Dok5, Eif1b, Elf3, Entpd5, Ercc5, Esd, G6pdx, Gclc, Gsta, Gsta4, Gstp1, Hspa4l, Nqo1, Numbl, Pgd, Ppif, Prr13, Selenbp1, Slc1a4, Sod3, Sprr1b, Stx5a, Taf6, Tm2d2, Tnfaip2, Tor1b, Ubl7, Ypel3, Zfp558, Zmat3, Zwint (PMID 14625279)
- Acap2, Ankrd12, Arhgap17, Atp13a5, Calm5, Cpm, Ddias, Efcab14, Fam110a, Fam3b, Gpx2, Kctd11, Lyzl4, Ms4a10, Or7e178, Pam16, Pcsk6, Psors1c2, Rabep2, Rtkn, Scd2, Slc16a11, Stard4, Tnfrsf14, Ttc13 (PMID 25908611)
- Aspn, Dnajb3, Ereg, Gpc1, H1f4, Hmox1, Hspa1a, Hspb1, Igf1, Inhbb, Maff, Mt2, Ptgs2 (PMID 15894712)
- Bola2, Cbx6, Ccnf, Chkb, Ddb1, Eef1d, Eny2, Dipk1a, Mrps16, Ppt2, Rpl18, Tk1, Polr1f (PMID 35678645)
- Bcl2, Bcl2l1, Ccnd1, Hras, Mdm2, Trp53 (PMID 18656336)
- Chd1l, Fam98c, Hebp1, Serpinb1a, Ttc38 (PMID 38641015)
- Chek2, Ddb2, Ercc2, Fgfbp3, Pms1 (PMID 22641617)
- Cybb, Mstn, Ncf1, Parp1 (PMID 35567930)
- MIR197, Mir210, Mir294, Mir467f (PMID 22548065)
- Ccr5, Il12a, Il6 (PMID 30165701)
- Gadd45a, Poll, Xpc (PMID 19428948)
- Slc27a2, Srebf1, Vwf (PMID 39111554)
- Adra1d, Htr1a (PMID 22212102)
- Alpl, Col10a1 (PMID 21567390)
- Arnt, Nos2 (PMID 33663268)
- Atg5, Ulk1 (PMID 39454710)
- Cdk2, Igf2 (PMID 22342234)
- Cdk5r1, Odc1 (PMID 19146932)
- Cdkn1b, Cyp2s1 (PMID 21995607)
- Col1a1, Timp2 (PMID 33429317)
- Cryz, Gsta2 (PMID 15297030)
- Cyp1a1, Cyp1a2 (PMID 11171528)
- Dnmt3a, Dnmt3b (PMID 34979192)
- Entpd4, Mir199b (PMID 37364758)
- Fech, Mtfr1 (PMID 26496743)
- Igfbp6, Mx1 (PMID 11356909)
- Il18, Nlrp3 (PMID 37373040)
- Mir320, Mir494 (PMID 19925859)
- Mmp2, Mmp9 (PMID 22369883)
- Myc, Vegfa (PMID 15969944)
- Abcb1b (PMID 11096091)
- Areg (PMID 16929009)
- Ca3 (PMID 23892563)
- Ccl1 (PMID 16679317)
- Cyp1b1 (PMID 11577022)
- Foxp3 (PMID 33245929)
- Grin1 (PMID 23684556)
- Ogg1 (PMID 29145655)
- Pcna (PMID 20869020)
- Slc13a5 (PMID 26303333)
- Stim1 (PMID 27863410)
- Tnf (PMID 28533128)
- Trex1 (PMID 20511593)
- Trp53 (PMID 19896525)
- Tyr (PMID 34856342)

Benzo(a)pyrene results in decreased expression of mRNA:
- Aacs, Aadat, Aagab, Aass, Aatf, Abca1, Abcb11, Abcb1a, Abcb9, Abi2, Ablim1, Ablim3, Abtb2, Acadsb, Acat1, Ackr3, Acnat2, Acot10, Acsl1, Acsl3, Acsl4, Acsl5, Acsm3, Actc1, Adgrl2, Adgrv1, Adk, Adora1, Adra2a, Afdn, Afm, Afmid, Agap1, Agfg1, Agmo, Agpat2, Agrn, Agt, Ahnak, Ahsg, Ak4, Akap12, Akap7, Akr1b7, Akr1c20, Akr1c6, Akr1d1, Alcam, Aldh18a1, Aldh8a1, Aldob, Aldoc, Anapc16, Angptl3, Angptl4, Ank, Ankhd1, Ankrd1, Ankrd23, Ankrd27, Ankrd28, Ankrd44, Anln, Ano6, Antxr2, Anxa1, Anxa2, Anxa3, Anxa4, Anxa6, Apbb2, Apcs, Apex1, Aplp2, Apoa4, Apoa5, Apoc2, Apoc3, Apoe, Apof, Apol9a, Apon, App, Appbp2, Appl2, Aqp1, Aqp9, Arb2a, Arhgap24, Arhgap26, Arhgap5, Arhgap6, Arhgef2, Arid5b, Arl15, Arl4d, Armcx2, Arpc1b, Arrb1, Arrdc2, Arsb, Arsg, As3mt, Asah2, Asap2, Ascc1, Aspdh, Asph, Atad2, Ate1, Atf2, Atf3, Atf4, Atf5, Atf6, Atg10, Atg16l2, Atg7, Atl1, Atm, Atp11c, Atp2a2, Atp2c1, Atp6v0d2, Atp8a1, Atp8b4, Atp9a, Atrnl1, Atxn1, Atxn7l1, Aurka, Avpr1a, B3galt1, B3glct, Baat, Babam2, Bach2, Basp1, Baz1a, Baz2b, Bbx, Bcas3, Bckdhb, Bcl2, Bcl3, Bcl7c, Bcr, Bdh1, Bhlhb9, Bhlhe40 (PMID 19770486)
- Bhmt, Bhmt2, Bicc1, Bicd2, Bid, Bmal1, Bmp1, Bmp2, Bmp2k, Bmp6, Bmp7, Bmper, Bnip2, Bok, Brcc3, Bri3bp, Btbd3, Btbd9, Bub1b, C1qa, C1qb, C1qtnf6, C1ra, C1s1, C3, C4b, C4bp, C6, C8a, Cadm1, Cadps2, Calcrl, Camk1, Camk1d, Camk2b, Camk2d, Capn2, Capn5, Ca14, Ca3, Ca8, Carmil1, Cask, Casp8, Cav1, Cavin2, Cbln3, Cbx6, Ccdc141, Ccdc162, Ccdc68, Ccdc88a, Ccl2, Ccl9, Ccn1, Ccnd1, Ccnd2, Ccne1, Ccnf, Cd163, Cd276, Cd2ap, Cd36, Cd44, Cd47, Cd5l, Cd99, Cdc14a, Cdc20, Cdc7, Cdc73, Cdca2, Cdca5, Cdh1, Cdh2, Cdk1, Cdk4, Cdk6, Cdk9, Cdkal1, Cdo1, Cdyl2, Ceacam1, Celsr1, Cemip2, Cenpp, Cep170, Cep55, Cep85, Cep97, Cerk, Cers6, Cfh, Cfhr1, Cgn, Cgnl1, Chchd6, Chd4, Chic1, Chka, Chst15, Chsy1, Chsy3, Cilk1, Cimap1b, Cish, Cited2, Cks1b, Clcf1, Clcn2, Cldn14, Cldn3, Cldn4, Cldn5, Clec4g, Clic4, Clpx, Clu, Clybl, Cmah, Cnn2, Cnnm4, Cnot4, Cnot6l, Cnpy3, Cobl, Col12a1, Col18a1, Col4a1, Col4a2, Colec12, Commd1, Commd10, Coro1c, Cotl1, Cox10, Cp, Cpe, Cpeb1, Cpn2, Cpne8, Cpq, Cps1, Cradd, Crct1, Creb3l2, Crp, Crppa, Cryab, Csad (PMID 19770486)
- Csf1, Csrp3, Ctdspl, Ctla2b, Ctnnd1, Ctsc, Cwc27, Cxadr, Cxcl1, Cxcl12, Cxcl13, Cxcl16, Cxcl2, Cyb5r1, Cyb5r3, Cyba, Cyp17a1, Cyp2c68, Cyp2d10, Cyp2d12, Cyp2d22, Cyp2d9, Cyp2e1, Cyp2j5, Cyp2s1, Cyp39a1, Cyp4a14, Cyp4f14, Cyp4f15, Cyp51, Cyp7a1, Cyp8b1, Cys1, D17H6S56E-5, Daam1, Dab2ip, Dag1, Dapp1, Dcaf17, Dcaf5, Dcaf8, Dcps, Dctd, Ddah1, Ddb2, Ddit3, Ddx39b, Decr2, Derl2, Dhtkd1, Dhx58, Diaph2, Dip2a, Dip2c, Dis3l2, Dkc1, Dlc1, Dmd, Dmgdh, Dnajc1, Dnajc3, Dnmt1, Dnmt3b, Dock1, Dock4, Dock8, Dock9, Dop1b, Dph2, Dph6, Dpys, Dpysl2, Dpysl3, Drosha, Dsg2, Dst, Dtwd2, Dusp1, Dusp10, Dusp16, Dusp5, Dym, E2f8, Ece1, Ect2, Eef2k, Eepd1, Efemp1, Efhd2, Efna1, Efna3, Egfr, Egr1, Egr2, Ehd4, Eif1a, Eif2ak2, Elk3, Elovl6, Emp1, Enah, Endod1, Enpep, Enpp2, Enpp3, Epas1, Epb41l2, Epha1, Epha2, Erap1, Erc2, Ercc4, Ergic1, Ermp1, Ero1b, Errfi1, Esr1, Etnppl, Ets1, Etv5, Etv6, Eva1a, Exoc6b, Ext1, F11, F11r, F13b, F2r, F3, F5, F7, Fabp4, Fabp5, Fads1, Fads2, Fads3, Fads6, Fah, Fam107a, Fam107b, Fam124a, Fam168a, Fam168b, Fam171b, Fam20c, Fam81a, Farp1, Fasn, Fblim1, Fbxl17 (PMID 19770486)
- Fbxo2, Fbxw7, Fcgr2b, Fcgrt, Fdps, Fermt2, Fes, Ffar4, Fga, Fgb, Fgf1, Fgf13, Fgfr4, Fgg, Fggy, Fhit, Fhod3, Filip1l, Fip1l1, Fjx1, Fkbp14, Fkbp1a, Fkbp5, Flna, Flnb, Flt4, Fmnl2, Fmo5, Fn1, Fndc3b, Fndc4, Fos, Frmd4a, Frmd6, Fry, Fscn1, Ftsj3, Fus, Fxyd1, Fyco1, Fyn, Fzd4, G3bp1, G6pc1, Gabpb2, Gadd45a, Gadd45b, Gamt, Gas6, Gatad2a, Gbp2, Gbp6, Gbp7, Gck, Gckr, Gcnt2, Gemin4, Gfra1, Ggt1, Pggt1b, Gimap4, Gins2, Glce, Glipr2, Glis3, Gls, Glul, Gmds, Gmps, Gnai1, Gnaq, Gnmt, Golm2, Got1, Gpam, Gpc4, Gpd2, Gphn, Gpi1, Gpnmb, Gprc5a, Gprin2, Gprin3, Gpt2, Grb10, Grb14, Grem2, Grk3, Grk5, Grwd1, Gsn, Gstcd, Gstz1, Qtman, Gtf2ird1, Gulo, Gvin1, Gys2, H2-Ab1, Haao, Haghl, Hal, Hao1, Hars2, Hbegf, Hbp1, Hdac4, Herc6, Hipk2, Hivep2, Hivep3, Hk1, Hlcs, Hmga1, Hmga2, Hmga2-ps1, Hmgcs1, Hmgcs2, Hmgn3, Hnmt, Hnrnpa3, Hoga1, Homer1, Hpd, Hspa1b, Hspa5, Iars1, Id3, Idh2, Idi1, Ier2, Ier3, Iffo2, Ifi27l2b, Ifi47, Ifit1, Ifit2, Ifitm3, Ifngr1, Ift122, Igf2bp2, Igf2r, Igfals, Igfbp1, Igfbp3, Igfbp4, Igsf11, Iigp1, Il13ra1, Il1rn, Il2rg (PMID 19770486)
- Il6st, Immp2l, Impa2, Impdh1, Inhbb, Inhbc, Inhbe, Inmt, Inpp4a, Inpp5a, Insig2, Ip6k2, Iqgap1, Iqgap2, Irak1bp1, Irf7, Irf9, Irgm1, Irgm2, Itga1, Itgb5, Itih1, Itih2, Itih3, Itih4, Itih5, Itpr2, Ivl, Jade2, Jag1, Jagn1, Jam2, Jarid2, Jazf1, Junb, Kank2, Kcnk5, Kcnt2, Keg1, Khdrbs3, Khk, Kif16b, Kif2c, Kifap3, Kifc3, Kitl, Klf10, Klf12, Klf15, Klhl13, Klhl2, Klhl24, Klhl25, Klk1b16, Klkb1, Kpnb1, Krt18, Krt19, Krt23, Kyat1, Lancl2, Large1, Lasp1, Lbp, Lcat, Lclat1, Lcn2, Ldlrad3, Ldlrad4, Leap2, Lepr, Leprot, Lgals1, Lgals3bp, Lgi3, Lgmn, Lhfpl2, Lhfpl6, Lhpp, Lhx6, Lifr, Lima1, Lims2, Litaf, Lix1l, Lman2, Lonrf3, Lox, Loxl2, Loxl4, Lpcat1, Lpcat3, Lpgat1, Lpin1, Lpp, Lratd1, Lrba, Lrch1, Lrg1, Lrrc20, Lrrc3, Lrrc8d, Lrrfip1, Lrrk1, Lsr, Lss, Luzp1, Ly6e, Lysmd2, Lyz1, Macrod1, Maea, Maf, Maged1, Magi1, Magi3, Manba, Manf, Maoa, Map2k6, Map3k4, Map3k5, Map3k7, Map4, Map7d1, Marcks, Masp1, Mat1a, Mat2a, Mavs, Mbd5, Mboat1, Mcc, Mcfd2, Mcm2, Mcm3, Mcm5, Mcm6, Mcph1, Mcub, Mdfic, Me2, Med12l, Melk, Mettl14, Mettl8, Slc75a1, Mfsd2a, Mga, Mgam, Mgat1 (PMID 19770486)
- Mgat4b, Mib1, Mical2, Mid1ip1, Mipol1, Mir17hg, Mkln1, Mlxipl, Mn1, Morn1, Mpeg1, Mphosph9, Mprip, Mras, Mrc1, Mrpl30, Ms4a4d, Msi2, Msn, Msra, Msrb3, Mt1, Mt2, Mt4, Mtap, Mtf2, Mthfd1l, Mthfd2, Mtm1, Mtss1, Muc13, Mug1, Mvb12b, Mvd, Myadm, Myc, Myh9, Myo10, Myo16, Myo1b, Myo1c, Myo1e, Myo1d, Myof, Mysm1, Naa15, Nap1l1, Napepld, Nat8f2, Nbeal1, Ncapd2, Ncapg2, Nceh1, Nucleolin, Ncoa1, Ncoa2, Ndc1, Ndrg2, Neat1, Nectin2, Nectin3, Nedd4l, Nedd9, Nek6, Nek7, Neo1, Net1, Neu3, Nfia, Nfib, Nfic, Nfil3, Nfix, Nfkb2, Nfkbie, Nfs1, Nhlrc3, Nhsl1, Niban1, Nid1, Nin, Ninl, Nipal1, Nme7, Nmnat3, Nnmt, Noc3l, Noct, Nolc1, Nono, Nop56, Nop58, Nopchap1, Nox4, Npas2, Npy, Nr2c2ap, Nrp1, Nsd2, Nsdhl, Nsun4, Nt5c2, Nuak1, Nubpl, Nucb2, Nup210, Oaf, Oas1a, Oas1c, Oasl1, Oasl2, Oat, Onecut1, Onecut2, Ormdl3, Osbpl3, Osbpl8, Osgin1, Osmr, Otc, Otud1, Oxct1, P2ry14, Pag1, Pah, Paics, Pak3, Pak6, Pakap, Palld, Palmd, Papss2, Paqr9, Pard3, Pard3b, Parm1, Parp1, Parp14, Parp9, Parva, Pawr, Pbld1, Pbx1, Pbx3, Pcbp4, Pcca, Pck2, Pcolce2, Pcsk5, Pcsk9, Pcx (PMID 19770486)
- Pde10a, Pde9a, Pdia5, Pdia6, Pdlim1, Pdlim5, Pdlim7, Pdzk1, Pdzrn3, Pemt, Pfkfb1, Pfkl, Pfkp, Pgap1, Pglyrp2, Phactr2, Phf21a, Phgdh, Phip, Phldb1, Phldb2, Phlpp1, Phyhd1, Pias2, Pid1, Piezo1, Pigr, Pik3ca, Pik3r1, Pip4k2a, Pip4k2b, Pip5kl1, Pipox, Pitpna, Pitpnc1, Pkd2, Pkdcc, Pkhd1, Pkia, Pklr, Pla1a, Plat, Plaur, Plcxd2, Plekha2, Plg, Plin2, Plin4, Plin5, Plp2, Pls1, Plscr1, Plxnd1, Pmp22, Pnisr, Pnkd, Pnn, Pnpla7, Pogk, Poglut3, Porcn, Pparg, Ppargc1a, Ppfibp1, Ppm1l, Ppp1r3b, Ppp2r3a, Ppp2r5c, Ppp2r5e, Prc1, Prdx2, Prelid2, Prep, Prkab2, Prkag2, Prkca, Prkce, Prkd3, Prlr, Prmt1, Prmt3, Prodh, Prom1, Prrc2c, Prrg1, Psat1, Psd3, Psg21, Psip1, Psph, Ptbp1, Ptgfr, Ptp4a1, Ptpre, Ptprj, Ptprk, Ptprs, Pvr, Pwwp3b, Pycr1, Pygb, Pzp2, Qki, Qpct, Qprt, Qtrt1, Rab12, Rab20, Rab22a, Rab31, Rab4a, Rab8b, Rad51ap1, Ralb, Rapgef4, Raph1, Rarb, Rarres1, Rarres2, Rasgef1b, Rasl10a, Rassf3, Rassf4, Rassf5, Rbbp8, Rbl1, Rbm25, Rbms1, Rbpms, Rcan2, Rcbtb2, Rcc2, Rcn1, Rdh11, Rdh9, Reep3, Reps2, Retreg1, Rfx3, Rgs16, Rgs19, Rgs2, Rhbdd1, Rhobtb1, Rhoc, Rilpl1, Rin1, Ripor2, Rnaseh2a, Rnd1 (PMID 19770486)
- Rnf152, Rnf170, Rnls, Rnmt, Robo1, Rock2, Ror1, Rora, Rpe, Rpl22, Rpl22l1, Rpl23a, Rpl3, Rras, Rras2, Rrbp1, Rsad2, Rsl1, Rsrc1, Rtn4rl1, Rtp4, Rundc3b, Rusc1, Rwdd3, S100a11, S100a6, S1pr2, S1pr5, Sacs, Sardh, Sat1, Sbf2, Sbsn, Sc5d, Scaper, Scara5, Scd1, Scfd2, Schip1, Sdc2, Sdccag8, Sds, Sec14l4, Sec63, Sel1l, Septin10, Septin11, Septin9, Sergef, Serinc3, Serinc5, Serpina12, Serpina1a, Serpina1d, Serpina3g, Serpina3k, Serpinb6b, Serpinb9, Serpind1, Serpinf1, Serpinf2, Serping1, Sesn1, Setd7, Sfpq, Sfxn2, Sfxn5, Sgk1, Sgms2, Sh2d4a, Sh3bp4, Sh3bp5, Sh3glb1, Sh3kbp1, Sh3rf1, Shmt1, Siah2, Sipa1l1, Sipa1l3, Sirpa, Sirt3, Ska2, Skap2, Ski, Skil, Slc10a1, Slc11a2, Slc12a2, Slc16a1, Slc16a10, Slc16a2, Slc17a2, Slc24a3, Slc25a13, Slc25a24, Slc25a30, Slc25a36, Slc25a44, Slc25a47, Slc26a1, Slc29a1, Slc2a2, Slc30a10, Slc37a4, Slc38a4, Slc39a14, Slc3a1, Slc41a2, Slc41a3, Slc43a2, Slc44a2, Slc45a3, Slc4a4, Slc6a12, Slc6a13, Slc6a6, Slc7a1, Slc7a2, Slc7a5, Slc7a6, Slco1a4, Slco1b2, Slco2a1, Slco2b1, Slco4c1, Smad1, Smagp, Smarcc1, Smc6, Smoc1, Smyd3, Snord22, Snrpd3, Snta1, Snx24, Soat1, Socs2, Sorbs1, Sorbs2, Sorbs3, Sox5, Sox6, Spata2l, Spcs2, Specc1, Spin4, Spire1, Spns2, Spon2, Spp1, Spred2, Sprr1a (PMID 19770486)
- Spsb4, Sptbn1, Srf, Srgap2, Srgap3, Ssbp2, Ssh1, Sspn, Sstr2, St3gal1, St3gal2, St3gal3, St3gal4, St3gal5, St6gal1, St7, St8sia3, Stab2, Stap2, Stard4, Stat1, Stat2, Stat3, Stau2, Stbd1, Steap1, Steap2, Steap4, Whr1, Stk24, Stom, Stx8, Stxbp1, Stxbp4, Stxbp6, Sult1a1, Sult1e1, Suox, Supt3, Svil, Syde1, Syncrip, Syt1, Syt12, Tada1, Tagln2, Tanc1, Tanc2, Tars1, Tasp1, Tat, Tax1bp3, Tbc1d22a, Tbc1d2b, Tbc1d5, Tbl1x, Tbl1xr1, Tcf4, Tecpr2, Tenm3, Tent5a, Tes, Tfpi, Tfr2, Tgfbr1, Tgif1, Tgm2, Tgtp1, Thra, Thrsp, Tial1, Timeless, Tinagl1, Tjp2, Tlcd4, Tlcd5, Tle3, Tln1, Tln2, Tm4sf1, Tmem123, Tmem135, Tmem164, Tmem204, Tmem38b, Tmprss6, Tmsb4x, Tmt1b, Tmtc2, Tmtc4, Tnfaip3, Tnfrsf12a, Tnfsf13, Tnik, Tnrc6c, Tns1, Tns3, Top2a, Tox, Tpk1, Tpm1, Tpm2, Tpm3, Tpm4, Traf3, Trappc5, Trappc9, Treh, Trf, Trib3, Trim30a, Trim30d, Trim35, Trim41, Trim44, Trim47, Trim7, Trio, Trip13, Trpm4, Trub1, Tsc22d3, Tshz2, Tspan14, Tspan7, Tspan9, Tspo, Tspyl4, Tsr1, Ttc27, Ttc3, Ttc36, Ttc7b, Ttc8, Ttk, Tubb2b, Tuft1, Tusc3, Txndc16, Txndc5, Txnip, Txnrd3, U2af1, Uba1y, Uba6, Ubd, Ube2d3, Ube2e2, Ube2q2, Ubtd2 (PMID 19770486)
- Uck2, Ugp2, Ugt3a2, Uhrf1, Unc13b, Ung, Upp2, Usp27x, Usp31, Usp54, Usp9x, Utrn, Vars2, Vasp, Vcam1, Vegfa, Vegfb, Vil1, Vim, Vps13b, Vrk1, Vti1a, Wasf1, Wbp1l, Wdfy3, Wdr1, Wdr77, Wnt4, Wsb2, Wtip, Wwc1, Wwc2, Wwox, Xiap, Lyve1, Xrcc4, Ypel2, Ywhag, Zbtb20, Zc2hc1a, Zdhhc14, Zfand3, Zfhx3, Zfhx4, Zfp236, Zfp385b, Zfp444, Zfp462, Zfp568, Zfp618, Zfp62, Zfp697, Zfp704, Zfp74, Zfyve16, Zfyve21, Zmiz1, Zmynd8, Znrf3, Zwilch, Zyx (PMID 19770486)
- Abcf1, Abcg5, Abhd5, Ablim2, Acad9, Acat2, Ackr2, Acly, Acot1, Acot11, Acsbg1, Acsl6, Acss2, Actn2, Acvr1c, Acyp2, Adam22, Adamts19, Adamtsl2, Adcy10, Add3, Adgrb2, Adhfe1, Adprhl1, Adrb3, Adss1, Aebp2, Afg3l1, Ago4, Agtr1a, Ak8, Akap10, Akr1c18, Aldh1b1, Alox12b, Alox5, Alpk3, Mak, Angpt1, Angptl1, Ankrd24, Ankrd40, Ano4, Aox3, Apbb1ip, Aqp4, Aqp5, Arap1, Arhgap10, Arhgdig, Arl2bp, Arnt, Art1, Art5, Artn, Asb1, Asb12, Ascc2, Atg2a, Atg4d, Atg9b, Atl2, Atoh7, Atp1b1, Atp2a1, Atp4b, Atp5pb, Atp5pf, Atp6v1c2, Bcas1, Bcat1, Bex2, Bicdl1, Bnc2, Bola3, Bpifa1, Brwd3, C1qtnf1, C1qtnf3, C1qtnf4, Cacna1a, Cacna1h, Cacnb4, Calr3, Calr4, Capzb, Ca5b, Carm1, Cartpt, Casq1, Casq2, Cfap263, Ccdc125, Ccdc137, Ccdc39, Ccdc40, Ccl21a, Ccl21d, Ccl25, Ccng1, Ccno, Cd209b, Cdc34, Cdh16, Cdh23, Cdh26, Cdhr1, Cdhr3, Cdk12, Cdkn1b, Cdnf, Cdon, Cds1, Cebpa, Cebpb, Celf1, Celf3, Cenpm, Cep63, Cep68, Cert1, Cfap52, Cfap53, Cfap57, Cfap65, Chd5, Chic2, Chmp7, Chpt1, Chrm2, Chst3, Cilp2, Cimap1c, Cited1, Cited4, Ckm, Ckmt1, Ckmt2, Clca1, CLCA4, Cldn10, Cldn11, Cldn19, Cldn7, Clec3b, Clec4b1, Clic6, Clip4, Clmn, Clptm1, Cma1 (PMID 22228805)
- Cmklr2, Cmpk1, Cmtm5, Cmtm8, Cnga1, Cnp, Coch, Col17a1, Col28a1, Colgalt2, Comtd1, Coq5, Corin, Cox6a2, Cpa4, Cpd, Cplx2, Cpt1c, Cpz, Crat, Crocc, Csde1, Cul4a, Cxcl17, Cycs, Cyp2a5, Cyp2f2, Cyp4a12b, Cyp4b1, Dact2, Daglb, Daw1, Dbi, Ddo, Ddx47, Ddx59, Des, Dffa, Dlat, Dmrta2, Dnaaf1, Dnah2, Dnai7, Dnajc12, Dnajc28, Dnali1, Dnd1, Dner, Doc2g, Dok1, Dolpp1, Dpf1, Dpysl4, Drp2, Dtx2, Dusp13b, Dusp15, Dynll2, Dynlrb2, Dyrk1b, E2f6, E4f1, Edaradd, Ednra, Ednrb, Eef1a2, Drc8, Egf, Egfl8, Eif4ebp2, Elf2, Elf3, Elof1, Elovl3, Elovl5, Emc3, Ephx4, Epn3, Eps8, Eps8l2, Ern2, Esrra, Esrrb, Exoc3l, Extl1, Ezh1, F2rl1, F8, Fa2h, Fam110c, Fam117b, Sir2l1, Fam163b, Fancd2, Fbp2, Fbxl18, Fbxl9, Fbxo32, Fbxo9, Fbxw4, Fcna, Fcrl2, Fgf12, Fgfbp3, Fhl2, Fign, Fitm1, Fkbpl, Flvcr2, Flywch2, Fndc5, Folr2, Foxa1, Foxo6, Fpgs, Frat1, Fsd2, Fstl4, Fut2, Fxn, Fxyd3, Fzd3, Fzr1, G3bp2, G6pdx, Gabrp, Galc, Gale, Gca, Gclm, Gfra3, Gimap7, Gk5, Gna12, Gng13, Gosr2, Gp1bb, Gp2, Gpbp1l1, Gpc1, Gpcpd1, Gpd1, Gpha2, Gpr135, Gpr27, Gpr37l1, Gprc5c, Gprc6a, Gpx2, Grik4 (PMID 22228805)
- Grip1, Gsta4, Gsto1, Gtsf1l, Gys1, Gzmm, H19, H1f10, H2ac4, Hamp, Hamp2, Hcar1, Hcar2, Hcn2, Hcn3, Hdc, Hdgf, Hdlbp, Hemk1, Hhatl, Hic1, Higd1b, Hnrnpk, Hnrnpul1, Hoxa4, Hoxd10, Hoxd8, Hpcal4, Hras, Hrc, Hrh2, Hsd17b7, Hsf4, Hspb3, Htr1f, Htr3a, Ide, Idh1, Ifnlr1, Ift140, Igdcc4, Igf2, Igflr1, Igsf1, Il13, Il15, Il20ra, Il6ra, Ing2, Inpp5f, Inppl1, Iqgap3, Irs3, Irx2, Irx3, Itgb1bp2, Itm2a, Itpka, Jak2, Kat2b, Kcmf1, Kcna2, Kcnc3, Kcnd2, Kcnk1, Kcnk15, Kcnq1, Kcnrg, Kctd14, Kctd15, Kif18b, Kif1b, Kif21a, Kif22, Kif23, Klc2, Klf5, Klhl31, Klhl32, Klhl38, Klk1b11, Klk1b8, Kndc1, Kntc1, Krt17, Krt79, Krt84, Krtap19-5, Krtcap3, Ktn1, Lactb, Lamb3, Larp1b, Lbx2, Lca5, Lce1c, Lcn8, Ldb3, Ldha, Lgals7, Lgi4, Lin7b, Lingo1, Lrch4, Lrrc10, Lrrc2, Lrrc26, Lrrc34, Lrrc36, Lrrc39, Lrrc52, Lrtm1, Lsamp, Ltb4r1, Luzp2, Ly6g6d, Lypd1, Lypd2, Lypd4, Mab21l2, Madd, Mag, Mal, Mapk12, Mapk15, Mapkapk3, Mars1, Mb, Mbd3l2, Mbp, Mcat, Mcu, Mdga2, Mdh1b, Mdk, Mecom, Mef2b, Meltf, Metrn, Mex3a, Mfap1b, Mfap5, Slc68a1, Mgl2, Mia, Mid1, Mlf1, Mmab, Mmp15, Mok (PMID 22228805)
- Morn3, Morn5, Mov10l1, Moxd1, Mpc2, Mpz, Mrpl43, Mrrf, Msx2, Mt3, Mtch1, Muc1, Mybpc3, Mybphl, Mycbp2, Myh6, Myl2, Myl3, Myl4, Myl6b, Myl7, Mylpf, Myoz2, Mypn, Myt1l, Mzf1, N4bp2, Naa35, Nadsyn1, Naif1, Ncstn, Ndufa12, Ndufaf4, Nek8, Nherf2, Nid2, Nipsnap2, Nkx2-5, Nnat, Nphp4, Nppa, Npr3, Nr1h3, Nr2f2, Nrap, Nrn1, Nudt12, Nudt8, Numb, Nup37, Oas3, Obp2a, Ocln, Odad1, Olfm2, Or13c25, Or13p4, Or1j16, Or2r11, Or3a1b, Or4c35, Or5ac24, Or5h24-ps1, Or6c1b, Or7g17, Or7g28, Or8d4, Or8k38, Orm1, Osbpl10, Ostf1, Otop3, Oxt, P2ry1, Pabpc4, Pacrg, Pacsin3, Pafah1b3, Papln, Pbx2, Pcdha11, Pcdhb3, Pcdhga7, Pcsk4, Pcyt2, Pde4a, Pdha1, Pepd, Pex11g, Pex26, Pex6, Pfkm, Pgam2, Pgap6, Pgd, Pglyrp1, Phlda1, Phospho1, Pi4k2b, Pigt, Pik3r2, Pitx2, Pkp1, Pkp2, Plagl2, Plekha4, Plekhb1, Pllp, Pln, Plp1, Pml, Pmp2, Pmvk, Pnpla8, Podn, Pofut1, Pomt1, Popdc1, Popdc2, Popdc3, Ppa1, Ppargc1b, Ppm1a, Ppm1b, Ppp1cc, Ppp1r14c, Ppp1r1b, Ppp1r21, Ppp1r37, Ppp2r2c, Ppp2r5b, Ppp6r2, Prkaa2, Prkag3, Prox1, Prr15l, Prr18, Pth1r, Ptprf, Pum3, Pvalb, Pwwp2b, Pxt1, Pygl, Pygm, R3hdm1, Rab33a, Rab39b, Rab5b, Rabl2 (PMID 22228805)
- Rac3, Ralgds, Rapsn, Rasgef1c, Rb1, Rbfox1, Rbm38, Rbm47, Rbm6, Rbp7, Rc3h1, Rdh7, Reep6, Reg1, Reln, Rerg, Rest, Ret, Retnla, Rfng, Rgmb, Rgs6, Rhobtb2, Rims2, Rnf11, Rnf122, Rnf126, Rnf207, Rnf216, Rpgr, Rpgrip1l, Rpl24, Rpl3l, Rps4l, Rps6ka5, Rsf1, Rsph1, Rspo4, Rtkn, Rufy3, Ryr1, Samd8, Scg5, Scgb1a1, Scgb3a1, Scgb3a2, Scnn1a, Scrn1, Sdk1, Sdr9c7, Sec14l3, Sema4a, Sepsecs, Serpina3c, Serpina3h, Serpina5, Setd4, Sftpa1, Sftpd, Sgtb, Sh3gl2, Siglec1, Sik1, Sirt6, Six1, Slc17a7, Slc1a5, Slc22a14, Slc22a7, Slc25a1, Slc25a10, Slc25a15, Slc25a18, Slc26a6, Slc27a4, Slc2a4, Slc31a1, Slc35g3, Slc39a4, Slc39a8, Slc47a1, Slc52a2, Slc6a15, Slc7a4, Sln, Smox, Smpx, Smtnl1, Smurf1, Sostdc1, Sox2, Spag5, Spag8, Spata17, Sptb, Sqle, Srl, Stard10, Stoml1, Stoml2, Styxl1, Sult1d1, Sun5, Susd4, Syn2, Syngr4, Synpo2l, Syt3, Syt5, Sytl2, Sytl3, Taco1, Taf6l, Tagln3, Taldo1, Tarbp2, Tbx1, Tbx22, Tbx3, Tbx5, Tcaim, Tcf15, Tcf21, Tcp11, Tdpoz2, Tdrd12, Tdrd3, Tecr, Tef, Tekt1, Tfap2a, Tfap2b, Tff2, Tfrc, Tg, Tgfbr3, Thap1, Timd4, Tkt, Tlcd1, Tlcd2, Tll2, Tm6sf2, Tmc1, Tmc7, Tmem101, Tmem120b, Tmem121, Tmem125, Tmem139 (PMID 22228805)
- Tmem143, Tmem184a, Tmem192, Tmem198, Tmem218, Tmem38a, Tmem42, Tmem63b, Tmod4, Tmprss13, Tmprss2, Tmprss5, Tnnc1, Tnnc2, Tnni2, Tnni3, Tnni3k, Tnnt1, Tom1l2, Tpcn1, Tpsb2, Trabd, Traf4, Trappc3, Trex2, Trim54, Trim72, Trmt2b, Trpc3, Tsc22d4, Tsnaxip1, Tspan33, Tspan8, Tspo2, Tssc4, Tssk6, Tst, Ttc29, Ttl, Ttll10, Ttn, Tuba4a, Tuba8, Twnk, Txlnb, Txndc11, Ube2g2, Ube3a, Ubxn11, Ugt1a6a, Ugt8a, Unc119b, Upk2, Uroc1, Usp1, Usp13, Usp28, Usp46, Vdr, Vmn1r16, Vmn2r81, Vmo1, Vpreb3, Wars2, Washc2, Wdr13, Wdr20rt, Dcaf4, Dcaf10, Wdr4, Wdr54, Wdr93, Wfdc12, Wfdc2, Wfdc6a, Wipi1, Wnk1, Wnt5a, Wnt5b, Wnt7b, Xkrx, Xpnpep1, Xpnpep2, Yipf2, Yipf7, Ypel4, Zbtb7a, Zc3h12a, Zcchc9, Zfp277, Zfp280b, Zfp316, Zfp317, Zfp326, Zfp354b, Zfp386, Zfp428, Zfp473, Zfp553, Zfp628, Zfp764, Zfp771, Zfp91, Zftraf1, Zmynd12 (PMID 22228805)
- Aard, Ackr4, Ada, Adgre4, Adgrl3, Adora2a, Afap1l2, Ahsp, Aif1l, Alas2, Amot, Ank1, Antxr1, Aoc1, Aplnr, Apobec1, Arhgap15, Arhgap30, Arhgap4, Arhgap45, Arhgdib, Arhgef17, Arl4c, Arl5c, Armcx1, Armcx4, Arrdc4, Arsj, Bank1, Bcan, Bcl11a, Bcl11b, Bcl2a1b, Blk, Blnk, Bpgm, Btk, Btla, Ca2, Card11, Ccdc80, Ccdc85b, Ccdc88b, Ccdc88c, Ccn4, Ccr2, Ccr5, Ccr6, Ccr7, Ccrl2, Cd19, Cd1d1, Cd2, Cd22, Cd247, Cd27, Cd28, Cd300e, Cd37, Cd3d, Cd3e, Cd3g, Cd4, Cd40, Cd40lg, Cd48, Cd5, Cd52, Cd53, Cd6, Cd72, Cd74, Cd79a, Cd79b, Cd81, Cd83, Cd8a, Cd8b1, Cdc25b, Cdc42ep1, Cdh11, Cdh4, Cdkn2c, Cenpe, Cenpf, Ces2b, Chst1, Chst11, Chst7, Chuk, Ciita, Cirbp, Cks2, Clec10a, Clec14a, Clec2d, Clec7a, Cnfn, Col1a2, Col5a1, Colec10, Cpm, Cr2, Crybg1, Csgalnact1, Csk, Ctsw, Cttnbp2, Cx3cl1, Cx3cr1, Cxcr3, Cxcr4, Cxcr5, Cybb, Cyp26b1, Dach1, Dbp, Ddah2, Dennd1c, Dido1, Dll4, Dnah8, Dock11, Dock2, Dok2, Dpyd, Dusp2, Dusp26, Ebi3, Edn1, Efnb2, Elovl1, Emilin2, Epha4, Epsti1, Esm1, Esr2, Etl4, Eva1b, Evi2a, Evl, Fam111a, Fam13c, Fam20a, Fam78a, Fancb, Fat4, Fbln1, Fbxl7, Fcer1g (PMID 21569818)
- Fcgr1, Fcho1, Fcmr, Fcrla, Fech, Fgf18, Fgr, Fignl1, Filip1, Flrt3, Fmo1, Foxf2, Foxp1, Fyb1, Gata3, Gbp11, Gbp3, Gbp5, Gbp9, Gdf10, Ghr, Gimap1, Gimap3, Gimap5, Gja1, Gja4, Gja5, Glb1l2, Glp1r, Gna14, Gng11, Gpihbp1, Gpr183, Gpsm2, Grin2c, Grp, Gyg1, Gzma, H2ac10, H2ac23, H2bc27, H2-Oa, Hba-a1, Hbb-b1, Hdhd3, Hey1, Hgf, Hilpda, Hmcn1, Hoxa5, Hs3st1, Icos, Id2, Id4, Ifi203, Ifi205, Ifi27l2a, Ifitm6, Ifng, Ifngr2, Ighm, Igh-VJ558, Iglv1, Igsf10, Ikzf3, Il10ra, Il12b, Il2rb, Inpp4b, Irag2, Irf4, Irf5, Irf8, Irs1, Isg15, Itga4, Itga6, Itgal, Itgb6, Itgb7, Kif21b, Kif26b, Kif4, Klra21, Klra7, Klra8, Klrd1, Lck, Lcp1, Lcp2, Loxl1, Lratd2, Lst1, Ltb, Ly6d, Ly86, Lyl1, Lyn, Maml2, Map4k1, Mef2c, Megf6, Meis1, Meox1, Mex3b, Mfap2, Mir122, Mir144, Mir150, Mir451a, Mmp11, Ms4a1, Ms4a4b, Ms4a4c, Ms4a6b, Msl3l2, Muc20, Mxra7, Myb, Mybpc2, Myo1f, Myo1g, N4bp3, Naaa, Ncald, Nckap1l, Ndst1, Nkg7, Nr1d1, Nrarp, Nrcam, Nrxn1, Ntrk2, Nudt7, Nusap1, Nxn, Nxpe4, Nxph3, Oas1f, Oas2, Oaz2, Parp8, Pcdh17, Pde4b, Pde8b, Pdgfb, Pdgfrb, Pelo, Phf11, Piezo2 (PMID 21569818)
- Pik3cd, Pilrb1, Pilrb2, Pla2g2d, Plac8, Pld4, Plekha6, Plekho1, Plxdc1, Pou2af1, Pou5f2, Pphln1, Prdm8, Prickle1, Prkcb, Prkcq, Prkn, Prr5l, Psmb8, Psmb9, Pstpip1, Ptges, Ptpn18, Ptpn22, Ptpn6, Ptprb, Ptprc, Ptprcap, Ptpro, Pxdn, Pycard, Ifi209, Rab19, Rac2, Radil, Rap2a, Rasal2, Rasal3, Rasgrp1, Raver2, Rflna, Rgs12, Rgs3, Rhd, Rhoh, Rnase6, Rnf144a, Rnf213, Rprml, S100a14, Samd5, Sash3, Satb1, Scgb2b27, Scn3b, Scube1, Scx, Sell, Sema3g, Sema6a, Septin6, Sesn3, Sfrp2, Sh3tc1, Shcbp1, Shisa2, Siglecg, Slamf6, Slamf9, Slc1a1, Slc26a10, Slc27a3, Slc45a4, Slc4a1, Slc6a2, Sncaip, Snx20, Socs1, Sox11, Sox7, Sp110, Sp5, Sp6, Spn, Srpk3, Ssbp3, Sstr4, St6galnac3, St8sia4, Sting1, Stk10, Stk4, Stmn1, Stx11, Tbc1d10c, Tbx21, Tcrb-J, Tek, Tent5c, Tet3, Tgif2, Thbs3, Thy1, Tlr1, Tmeff2, Tmem100, Tmem200a, Tmem221, Tmem229b, Tmem88, Tnfrsf11b, Tnfrsf13c, Tnfrsf1b, Tnfsf10, Tox3, Traf3ip3, Treml4, Tril, Tspan18, Tspan32, Ttc28, Ttyh3, Txk, Uba7, Ugcg, Vangl2, Vav1, Vegfc, Was, Wdfy4, Wdr86, Wscd2, Zbp1, Zfp521, Zfp608, Zfp827 (PMID 21569818)
